RHEA:38195: aromatase

Enzyme classification: EC 1.14.14.14, aromatase
Equation: androst-4-ene-3,17-dione + 3 reduced [NADPH--hemoprotein reductase] + 3 O2 = estrone + formate + 3 oxidized [NADPH--hemoprotein reductase] + 4 H2O + 4 H(+)
Left side:
- androst-4-ene-3,17-dione: CHEBI:16422; formula C19H26O2, charge 0; SMILES C[C@]12CCC(=O)C=C1CC[C@@H]1[C@@H]2CC[C@]2(C)C(=O)CC[C@@H]12
- 3 x reduced [NADPH--hemoprotein reductase]: GENERIC:11964; reactive part FMNH2 (CHEBI:57618)
- 3 x O2 [dioxygen]: CHEBI:15379; formula O2, charge 0; SMILES O=O
Right side:
- estrone: CHEBI:17263; formula C18H22O2, charge 0; SMILES C[C@]12CC[C@@H]3c4ccc(O)cc4CC[C@H]3[C@@H]1CCC2=O
- formate: CHEBI:15740; formula CHO2, charge -1; SMILES O=C[O-]
- 3 x oxidized [NADPH--hemoprotein reductase]: GENERIC:11965; reactive part FMN (CHEBI:58210)
- 4 x H2O [water]: CHEBI:15377; formula H2O, charge 0; SMILES O
- 4 x H(+) [hydron]: CHEBI:15378; formula H, charge 1; SMILES [H+]
Reaction SMILES (left to right): [H][C@@]12CCC3=CC(=O)CC[C@]3(C)[C@@]1([H])CC[C@]1(C)C(=O)CC[C@@]21[H].CC1=C(C)C=C2C(=C1)NC1=C(NC(=O)NC1=O)N2C[C@H](O)[C@H](O)[C@H](O)COP(=O)([O-])[O-].CC1=C(C)C=C2C(=C1)NC1=C(NC(=O)NC1=O)N2C[C@H](O)[C@H](O)[C@H](O)COP(=O)([O-])[O-].CC1=C(C)C=C2C(=C1)NC1=C(NC(=O)NC1=O)N2C[C@H](O)[C@H](O)[C@H](O)COP(=O)([O-])[O-].O=O.O=O.O=O>>[H][C@@]12CCC3=C(C=CC(O)=C3)[C@@]1([H])CC[C@]1(C)C(=O)CC[C@@]21[H].[H]C(=O)[O-].CC1=C(C)C=C2C(=C1)/N=C1/C(=O)[N-]C(=O)N=C1N2C[C@H](O)[C@H](O)[C@H](O)COP(=O)([O-])[O-].CC1=C(C)C=C2C(=C1)/N=C1/C(=O)[N-]C(=O)N=C1N2C[C@H](O)[C@H](O)[C@H](O)COP(=O)([O-])[O-].CC1=C(C)C=C2C(=C1)/N=C1/C(=O)[N-]C(=O)N=C1N2C[C@H](O)[C@H](O)[C@H](O)COP(=O)([O-])[O-].[H]O[H].[H]O[H].[H]O[H].[H]O[H].[H+].[H+].[H+].[H+]
Status: approved, chemically balanced.
Gene Ontology function: GO:0070330 aromatase activity
Cross-references: MetaCyc RXN-14746; KEGG R10515
Comment: Multi-step reaction: RHEA:38199 and RHEA:38203 and RHEA:38207.

Enzymes curated in Swiss-Prot (24 proteins, 21 organisms):
- Homo sapiens (Human): CYP19A1, Aromatase (P11511; physiological direction left-to-right; experimental; PMID:27702664, PMID:2848247)
- Anguilla japonica (Japanese eel): cyp19a1, Aromatase (Q6QHT9; by similarity)
- Bos taurus (Bovine): CYP19A1, Aromatase (P46194; physiological direction left-to-right; by similarity)
- Callithrix jacchus (White-tufted-ear marmoset) (Simia Jacchus): CYP19A1, Aromatase (Q95M61; by similarity)
- Canis lupus familiaris (Dog) (Canis familiaris): CYP19A1, Aromatase (Q5QQX7; physiological direction left-to-right; by similarity)
- Capra hircus (Goat): CYP19A1, Aromatase (Q6YI21; physiological direction left-to-right; by similarity)
- Carassius auratus (Goldfish): cyp19a2, Ovarian aromatase (O73686; by similarity); cyp19a1, Brain aromatase (P79690; by similarity)
- Coturnix japonica (Japanese quail) (Coturnix coturnix japonica): CYP19A1, Aromatase (P79699; by similarity)
- Danio rerio (Zebrafish) (Brachydanio rerio): cyp19a1a, Aromatase (O42145; by similarity)
- Equus caballus (Horse): CYP19A1, Aromatase (O46512; physiological direction left-to-right; by similarity)
- Gallus gallus (Chicken): CYP19A1, Aromatase (P19098; by similarity)
- Ictalurus punctatus (Channel catfish) (Silurus punctatus): cyp19a1, Aromatase (Q92111; by similarity)
- Leucopleurus acutus (Atlantic white-sided dolphin) (Lagenorhynchus acutus): CYP19A1, Aromatase (Q69FB6; physiological direction left-to-right; by similarity)
- Mus musculus (Mouse): Cyp19a1, Aromatase (P28649; physiological direction left-to-right; by similarity)
- Oreochromis niloticus (Nile tilapia) (Tilapia nilotica): cyp19a1, Aromatase (P70091; by similarity)
- Oryctolagus cuniculus (Rabbit): CYP19A1, Aromatase (Q29605; by similarity)
- Oryzias latipes (Japanese rice fish) (Japanese killifish): cyp19a1, Aromatase (Q92087; by similarity)
- Ovis aries (Sheep): CYP19A1, Aromatase (Q9XS28; by similarity)
- Rattus norvegicus (Rat): Cyp19a1, Aromatase (P22443; by similarity)
- Sus scrofa (Pig): CYP19A3, Aromatase 3 (P79304; by similarity); CYP19A2, Aromatase 2 (P79430; by similarity); CYP19A1, Aromatase 1 (Q29624; by similarity)
- Taeniopygia guttata (Zebra finch) (Poephila guttata): CYP19A1, Aromatase (Q92112; by similarity)

Literature: PMID:7217091, PMID:27702664, PMID:19129847
